Organism: Homo sapiens
Source: HGNC, mainclass

Members (5):
DHX34, ETF1, GSPT1, GSPT2, UPF1

Category: SURF complex